(-)-delta-cadinene synthase
KEGG ortholog K21978
EC: 4.2.3.97

[Functional classification]
* KEGG Orthology (KO) > Not Included in Pathway or Brite > Unclassified: metabolism > Enzymes with EC numbers
* Enzymes > 4. Lyases > 4.2  Carbon-oxygen lyases > 4.2.3  Acting on phosphates > 4.2.3.97  (-)-delta-cadinene synthase

[References]
* Hu Y et al. Genome mining in Streptomyces clavuligerus: expression and biochemical characterization of two new cryptic sesquiterpene synthases. Chem Biol 18:32-7 (2011) doi:10.1016/j.chembiol.2010.11.008
